# Pyridoxine 5'-phosphate synthase (gene PDXJ, UniProt Q3V7K1, HMDBP12988); also called PNP synthase

Organism: Salmonella enterica subsp. enterica serovar Paratyphi A str. ATCC 9150
EC: 2.6.99.2
Specific function: Catalyzes the complicated ring closure reaction between the two acyclic compounds 1-deoxy-D-xylulose-5-phosphate (DXP) and 3-amino-2-oxopropyl phosphate (1-amino-acetone-3-phosphate or AAP) to form pyridoxine 5'-phosphate (PNP) and inorganic phosphate.
Domains: PdxJ (PF03740)

## Associated metabolites
D-Erythrose

## Pathways
Biosynthesis of cofactors (map01240); pyridoxine 5'-phosphate biosynthesis; Vitamin B6 metabolism (map00750)

## Gene Ontology
Biological process: pyridoxine biosynthetic process
Cellular component: cytoplasm
Molecular function: pyridoxine 5'-phosphate synthase activity

## References
PMID 15531882